MNXR203494: reaction in the MetaNetX namespace

Reaction: acetyl-CoA + L-alpha-aminoacyl-tRNA = N-acetyl-L-alpha-aminoacyl-tRNA + CoA
Not balanced or not checked.
Compounds:
- acetyl-CoA (MNXM1104266; chebi:57288), C23H34N7O17P3S, charge -4, SMILES CC(=O)SCCNC(=O)CCNC(=O)[C@H](O)C(C)(C)COP(=O)([O-])OP(=O)([O-])OC[C@H]1O[C@@H](N2C=NC3=C2N=CN=C3N)[C@H](O)[C@@H]1OP(=O)([O-])[O-]
- L-alpha-aminoacyl-tRNA (MNXM1563494; rheaG:19811)
- N-acetyl-L-alpha-aminoacyl-tRNA (MNXM1563495; rheaG:19812)
- CoA (MNXM727276; chebi:57287), C21H32N7O16P3S, charge -4, SMILES CC(C)(COP(=O)([O-])OP(=O)([O-])OC[C@H]1O[C@@H](N2C=NC3=C2N=CN=C3N)[C@H](O)[C@@H]1OP(=O)([O-])[O-])[C@@H](O)C(=O)NCCC(=O)NCCS

The same reaction in each source database:
- Rhea 82059: L-alpha-aminoacyl-tRNA + acetyl-CoA = N-acetyl-L-alpha-aminoacyl-tRNA + CoA + H(+)
